MNXR160511: reaction in the MetaNetX namespace

Reaction: Pentadecanoic acid + 6 FAD + ATP + 7 CoA + 6 NAD(+) = 6 NADH + 6 acetyl-CoA + 6 FADH2 + diphosphate + propanoyl-CoA + AMP
Not balanced or not checked.
Compounds:
- Pentadecanoic acid (MNXM1093931; biggM:pendecacid)
- FAD (MNXM1364149; chebi:57692), C27H33N9O15P2, charge 0, SMILES CC1=CC2=C(C=C1C)N(C[C@H](O)[C@H](O)[C@H](O)COP(=O)(O)OP(=O)(O)OC[C@H]1O[C@@H](N3C=NC4=C3N=CN=C4N)[C@H](O)[C@@H]1O)C1=NC(=O)NC(=O)C1=N2
- ATP (MNXM3; chebi:30616), C10H12N5O13P3, charge -4, SMILES NC1=NC=NC2=C1N=CN2[C@@H]1O[C@H](COP(=O)([O-])OP(=O)([O-])OP(=O)([O-])[O-])[C@@H](O)[C@H]1O
- CoA (MNXM727276; chebi:57287), C21H32N7O16P3S, charge -4, SMILES CC(C)(COP(=O)([O-])OP(=O)([O-])OC[C@H]1O[C@@H](N2C=NC3=C2N=CN=C3N)[C@H](O)[C@@H]1OP(=O)([O-])[O-])[C@@H](O)C(=O)NCCC(=O)NCCS
- NAD(+) (MNXM8; chebi:57540), C21H26N7O14P2, charge -1, SMILES NC(=O)C1=CC=C[N+]([C@@H]2O[C@H](COP(=O)([O-])OP(=O)([O-])OC[C@H]3O[C@@H](N4C=NC5=C4N=CN=C5N)[C@H](O)[C@@H]3O)[C@@H](O)[C@H]2O)=C1
- NADH (MNXM10; chebi:57945), C21H27N7O14P2, charge -2, SMILES NC(=O)C1=CN([C@@H]2O[C@H](COP(=O)([O-])OP(=O)([O-])OC[C@H]3O[C@@H](N4C=NC5=C4N=CN=C5N)[C@H](O)[C@@H]3O)[C@@H](O)[C@H]2O)C=CC1
- acetyl-CoA (MNXM1104266; chebi:57288), C23H34N7O17P3S, charge -4, SMILES CC(=O)SCCNC(=O)CCNC(=O)[C@H](O)C(C)(C)COP(=O)([O-])OP(=O)([O-])OC[C@H]1O[C@@H](N2C=NC3=C2N=CN=C3N)[C@H](O)[C@@H]1OP(=O)([O-])[O-]
- FADH2 (MNXM1105762; chebi:58307), C27H33N9O15P2, charge -2, SMILES CC1=CC2=C(C=C1C)N(C[C@H](O)[C@H](O)[C@H](O)COP(=O)([O-])OP(=O)([O-])OC[C@H]1O[C@@H](N3C=NC4=C3N=CN=C4N)[C@H](O)[C@@H]1O)C1=C(N2)C(=O)NC(=O)N1
- diphosphate (MNXM11; chebi:33019), HO7P2, charge -3, SMILES [H]OP(=O)([O-])OP(=O)([O-])[O-]
- propanoyl-CoA (MNXM1364266; chebi:57392), C24H36N7O17P3S, charge -4, SMILES CCC(=O)SCCNC(=O)CCNC(=O)[C@H](O)C(C)(C)COP(=O)([O-])OP(=O)([O-])OC[C@H]1O[C@@H](N2C=NC3=C2N=CN=C3N)[C@H](O)[C@@H]1OP(=O)([O-])[O-]
- AMP (MNXM728294; chebi:456215), C10H12N5O7P, charge -2, SMILES NC1=NC=NC2=C1N=CN2[C@@H]1O[C@H](COP(=O)([O-])[O-])[C@@H](O)[C@H]1O

The same reaction in each source database:
- BiGG PENDECACID: 6 Acetyl-CoA + AMP C10H12N5O7P + 6 Flavin adenine dinucleotide reduced + 6 Nicotinamide adenine dinucleotide - reduced + Propanoyl-CoA + Diphosphate = ATP C10H12N5O13P3 + 7 Coenzyme A + 6 Flavin adenine dinucleotide oxidized + 6 Nicotinamide adenine dinucleotide + Pentadecanoic acid
